A biochemical reaction

Equation
3-Methylxanthine + NADH + H+ + Oxygen <=> Xanthine + NAD+ + Formaldehyde + H2O

Compounds
- H2O (C00001, H2O)
- NAD+ (C00003, C21H28N7O14P2)
- NADH (C00004, C21H29N7O14P2)
- Oxygen (C00007, O2)
- Formaldehyde (C00067, CH2O)
- H+ (C00080, H)
- Xanthine (C00385, C5H4N4O2)
- 3-Methylxanthine (C16357, C6H6N4O2)

Substrate-product pairs
- NAD+ / NADH (RC00001)
- Xanthine / 3-Methylxanthine (RC00334)
- Formaldehyde / 3-Methylxanthine (RC01797)

Pathways
- Caffeine metabolism (map00232)
- Metabolic pathways (map01100)
- Biosynthesis of secondary metabolites (map01110)
- Microbial metabolism in diverse environments (map01120)

The reaction described above: 3-methylxanthine:oxygen oxidoreductase (N3-demethylating)
KEGG reaction R07967

Enzymes
- methylxanthine N3-demethylase (EC 1.14.13.179)

Orthologs
- methylxanthine N3-demethylase (ndmB, K21723)

Cross-references
- RHEA: 30450
